MNXR118464: single-stranded DNA(cytosine) aminohydrolase

Reaction: a cytosine in single-stranded DNA (MNXM114616) + H2O (WATER) = a uracil in DNA (MNXM726996) + NH4(+) (MNXM729302)
Not balanced or not checked.
Compounds:
- a cytosine in single-stranded DNA (MNXM114616; metacycM:Cytidine-In-Single-Stranded-DNAs), C9H11N3O11P2*2, charge -2, SMILES [*]OP(=O)([O-])OC[C@H]1O[C@@H](N2C=CC(N)=NC2=O)[C@H](O)[C@@H]1OP(=O)([O-])O[*]
- H2O (WATER; mnx:WATER), H2O, charge 0, SMILES [H]O[H]
- a uracil in DNA (MNXM726996; metacycM:DNA-with-Uracils), C9H10N2O11P2*2, charge -2, SMILES [*]OP(=O)([O-])OC[C@H]1O[C@@H](N2C=CC(=O)NC2=O)C[C@@H]1OP(=O)([O-])O[*]
- NH4(+) (MNXM729302; chebi:28938), H4N, charge 1, SMILES [H][N+]([H])([H])[H]
EC numbers: 3.5.4.38 (single-stranded DNA cytosine deaminase)

The same reaction in each source database:
- MetaCyc RXN-13993 (single-stranded DNA(cytosine) aminohydrolase): H+ + a cytosine in single-stranded DNA + H2O => a uracil in single-stranded DNA + ammonium
